# SNARE complex (SNAP25, STX13, VAMP2)

Organism: Homo sapiens
Source: CORUM
Cell line: HeLa cells
Purification: far western blotting
Reference: PMID 14769786

SNARE (N-ethylmaleimide-sensitive factor attachment protein receptor) complexes are responsible for membrane fusion in the secretory pathway. STX12 and STX13 are identical (see GeneID:23673): "STX12 syntaxin 12 (Homo sapiens) Also known as STX13; STX14; MGC51957".

Subunits (3):
- STX12 (syntaxin 12): Syntaxin-12
- SNAP25 (synaptosome associated protein 25): Synaptosomal-associated protein 25
- VAMP2 (vesicle associated membrane protein 2): Vesicle-associated membrane protein 2

Functions: SNARE complex; endosomal vesicle fusion; membrane fusion
